Reaction: ent-kaur-15-en-19-al-17-oate (MNXM1365613) + O2 (MNXM735438) + NADPH (MNXM738702) = ent-kaur-15-en-17,19-dioate (MNXM1368719) + NADP(+) (MNXM5) + H2O (WATER)
Mass and charge balanced.
Compounds:
- ent-kaur-15-en-19-al-17-oate (MNXM1365613; seedM:cpd23927), C20H27O3, charge -1, SMILES C[C@@]12CCC[C@@](C)(C=O)C1CC[C@]13C=C(C(=O)[O-])[C@H](CCC12)C3
- O2 (MNXM735438; chebi:15379), O2, charge 0, SMILES O=O
- NADPH (MNXM738702; chebi:57783), C21H26N7O17P3, charge -4, SMILES NC(=O)C1=CN([C@@H]2O[C@H](COP(=O)([O-])OP(=O)([O-])OC[C@H]3O[C@@H](N4C=NC5=C4N=CN=C5N)[C@H](OP(=O)([O-])[O-])[C@@H]3O)[C@@H](O)[C@H]2O)C=CC1
- ent-kaur-15-en-17,19-dioate (MNXM1368719; seedM:cpd23926), C20H26O4, charge -2, SMILES C[C@@]12CCC[C@@](C)(C(=O)[O-])C1CC[C@]13C=C(C(=O)[O-])[C@H](CCC12)C3
- NADP(+) (MNXM5; chebi:58349), C21H25N7O17P3, charge -3, SMILES NC(=O)C1=CC=C[N+]([C@@H]2O[C@H](COP(=O)([O-])OP(=O)([O-])OC[C@H]3O[C@@H](N4C=NC5=C4N=CN=C5N)[C@H](OP(=O)([O-])[O-])[C@@H]3O)[C@@H](O)[C@H]2O)=C1
- H2O (WATER; mnx:WATER), H2O, charge 0, SMILES [H]O[H]

The same reaction in each source database:
- ModelSEED: NADPH + O2 + ent-kaur-15-en-19-al-17-oate = H2O + NADP + ent-kaur-15-en-17,19-dioate

Names: RXN-12601.c
EC numbers: 1.14.13.-
Source identifiers: ModelSEED rxn23036
MetaNetX MNXR196684
